MNXR104537: SRTNt6 LPAREN 2 RPAREN r

Reaction: 2 Na(+) (MNXM27) [side 1] + serotonin (MNXM357) [side 1] + 2 K(+) (MNXM95) [side 2] = 2 Na(+) (MNXM27) [side 2] + serotonin (MNXM357) [side 2] + 2 K(+) (MNXM95) [side 1]
Mass and charge balanced. Transport between compartments.

The same reaction in each source database:
- BiGG SRTNt6_2_r (SRTNt6 LPAREN 2 RPAREN r): 2 Sodium [cytosol] + 2 Potassium [extracellular] + Serotonin [cytosol] = 2 Potassium [cytosol] + 2 Sodium [extracellular] + Serotonin [extracellular]
- VMH SRTNt6_2_r: 2 Sodium [extracellular] + 2 potassium [cytosol] + Serotonin [extracellular] => 2 Sodium [cytosol] + Serotonin [cytosol] + 2 potassium [extracellular]
